# GARIN3
Organism: Homo sapiens
Identifier: Q8TC56
Protein name: Golgi-associated RAB2 interactor protein 3

Regulation collected from pathway and interaction resources:
1. AR (Androgen receptor) regulates transcription of GARIN3 [HTRIdb; PMID 20610535]
2. FOXP3 (Forkhead box protein P3) regulates transcription of GARIN3 [HTRIdb; PMID 20554955]

Intercellular roles and location: intracellular